Ortholog: enediyne biosynthesis protein E9
KEGG ortholog K21166
Symbol: sgcE9, ncsE9, kedE9

Pathways:
Biosynthesis of enediyne antibiotics (map01059)
Metabolic pathways (map01100)
Biosynthesis of secondary metabolites (map01110)

Modules:
9-membered enediyne core biosynthesis, malonyl-CoA => 3-hydroxyhexadeca-4,6,8,10,12,14-hexaenoyl-ACP => 9-membered enediyne core (M00824)

Functional classification:
KEGG Orthology (KO) > Brite Hierarchies > Protein families: metabolism > Polyketide biosynthesis proteins
Polyketide biosynthesis proteins > Polyketide tailoring proteins > Others

Cross-references:
COG: COG2303

References:
Liu W et al. Biosynthesis of the enediyne antitumor antibiotic C-1027. Science 297:1170-3 (2002) PMID:12183628 [sgcE9]
Liu W et al. The neocarzinostatin biosynthetic gene cluster from Streptomyces carzinostaticus ATCC 15944 involving two iterative type I polyketide synthases. Chem Biol 12:293-302 (2005) PMID:15797213 [ncsE9]
Lohman JR et al. Cloning and sequencing of the kedarcidin biosynthetic gene cluster from Streptoalloteichus sp. ATCC 53650 revealing new insights into biosynthesis of the enediyne family of antitumor antibiotics. Mol Biosyst 9:478-91 (2013) PMID:23360970 [kedE9]
